TEC: pathway-derived functional interactions
Reactome functional interaction network. Organism: Homo sapiens.

TEC acts on and is acted on by [catalysis, same complex, shared input] GRAP2, GRB2, LAT, LCP2, PLCG1, PLCG2, SHC1, SOS1, VAV1, VAV2, VAV3.
TEC acts on and is acted on by [catalysis, shared input] BTK, ITK.
TEC is acted on by [activation, same complex, shared input] KIT, KITLG.
TEC is acted on by [activation] EPO, EPOR, JAK2.
TEC is acted on by [catalysis, same complex, shared input] LYN.
TEC is acted on by [catalysis] IGHE, IGHV, IGHV1-2, IGHV1-46, IGHV1-69, IGHV2-5, IGHV2-70, IGHV3-11, IGHV3-13, IGHV3-23, IGHV3-30, IGHV3-33, IGHV3-48, IGHV3-53, IGHV3-7, IGHV3-9, IGHV4-34, IGHV4-39, IGHV4-59, IGHV7-81, IGKC, IGKV1-12, IGKV1-16, IGKV1-17, IGKV1-33, IGKV1-39, IGKV1-5, IGKV1D-12, IGKV1D-16, IGKV2-29, IGKV2-30, IGKV2D-28, IGKV2D-30, IGKV2D-40, IGKV3-11, IGKV3-15, IGKV3-20, IGKV3D-20, IGKV4-1, IGKV5-2, IGLC1, IGLC2, IGLC3, IGLC6, IGLC7, IGLV, IGLV1-40, IGLV1-44, IGLV1-47, IGLV1-51, IGLV2-11, IGLV2-14, IGLV2-23, IGLV2-8, IGLV3-1, IGLV3-19, IGLV3-21, IGLV3-25, IGLV3-27, IGLV6-57, IGLV7-43, SYK, V1-11, V1-13, V1-16, V1-20, V1-3, V1-5, V1-7, V1-9, V2-11, V2-15, V2-17, V2-19, V2-8, V3-2, V3-3, V3-4, V4-1, V4-2, V4-6, V5-1, V5-4, V5-6.
TEC is functionally linked, without direction, to [same complex, shared input] DOK1.